# DNAJB11-SDF2 complex

Organism: Homo sapiens
Source: CORUM
Cell line: HEK293 cells
Purification: anti tag coimmunoprecipitation; cosedimentation through density gradient
Reference: PMID 28597544

The DNAJB11-SDF2 complex acts as component of the BiP chaperone cycle to prevent protein aggregation.

Subunits (2):
- DNAJB11 (DnaJ heat shock protein family (Hsp40) member B11): DnaJ homolog subfamily B member 11
- SDF2 (stromal cell derived factor 2): Stromal cell-derived factor 2

Functions: endoplasmic reticulum lumen; unfolded protein binding
